Organism: Limosilactobacillus reuteri subsp. reuteri (strain JCM 1112) (Lactobacillus reuteri)

Sub-pathway: (S)-tetrahydrodipicolinate from L-aspartate
Step 3 of 4: 4-hydroxy-tetrahydrodipicolinate synthase, gene dapA (LAR_0595), UniProt B2G6M9, EC 4.3.3.7
  L-aspartate 4-semialdehyde + pyruvate = (2S,4S)-4-hydroxy-2,3,4,5-tetrahydrodipicolinate + H2O + H(+) [RHEA:34171]
  Location: Cytoplasm
  Function: Catalyzes the condensation of (S)-aspartate-beta-semialdehyde [(S)-ASA] and pyruvate to 4-hydroxy-tetrahydrodipicolinate (HTPA).
  Evidence for the pathway: by sequence model

Sub-pathway: LL-2,6-diaminopimelate from (S)-tetrahydrodipicolinate (acetylase route)
Step 1 of 3: 2,3,4,5-tetrahydropyridine-2,6-dicarboxylate N-acetyltransferase, gene dapH (LAR_0593), UniProt B2G6M7, EC 2.3.1.89
  (S)-2,3,4,5-tetrahydrodipicolinate + acetyl-CoA + H2O = L-2-acetamido-6-oxoheptanedioate + CoA [RHEA:13085]
  Evidence for the pathway: by sequence model
Step 3 of 3: N-acetyldiaminopimelate deacetylase, gene LAR_0594, UniProt B2G6M8, EC 3.5.1.47
  N-acetyl-(2S,6S)-2,6-diaminopimelate + H2O = (2S,6S)-2,6-diaminopimelate + acetate [RHEA:20405]
  Evidence for the pathway: by sequence model

Pathway: L-lysine biosynthesis via DAP pathway (amino-acid biosynthesis) in Limosilactobacillus reuteri subsp. reuteri (strain JCM 1112) (Lactobacillus reuteri).
